2-dehydro-3-deoxy-D-gluconate degradation in Saccharolobus solfataricus (strain ATCC 35092 / DSM 1617 / JCM 11322 / P2) (Sulfolobus solfataricus)

Class: Carbohydrate acid metabolism

Sub-pathway: D-glyceraldehyde 3-phosphate and pyruvate from 2-dehydro-3-deoxy-D-gluconate
Step 1 of 2: 2-dehydro-3-deoxygluconokinase/2-dehydro-3-deoxygalactonokinase, gene kdgK (SSO3195), UniProt Q97U29, EC 2.7.1.178
  2-dehydro-3-deoxy-D-gluconate + ATP = 2-dehydro-3-deoxy-6-phospho-D-gluconate + ADP + H(+) [RHEA:14797] PMID:15869466, PMID:16330030, PMID:16794308
  2-dehydro-3-deoxy-D-galactonate + ATP = 2-dehydro-3-deoxy-6-phospho-D-galactonate + ADP + H(+) [RHEA:16525] PMID:15869466, PMID:16330030, PMID:16794308
Step 2 of 2: 2-dehydro-3-deoxy-phosphogluconate/2-dehydro-3-deoxy-6-phosphogalactonate aldolase, gene eda (SSO3197), UniProt Q97U28, EC 4.1.2.55
  2-dehydro-3-deoxy-6-phospho-D-gluconate = D-glyceraldehyde 3-phosphate + pyruvate [RHEA:17089] PMID:15869466
  2-dehydro-3-deoxy-6-phospho-D-galactonate = D-glyceraldehyde 3-phosphate + pyruvate [RHEA:24464] PMID:15869466
  Function: Involved in the degradation of glucose and galactose via the Entner-Doudoroff pathway. Catalyzes the reversible cleavage of 2-keto-3-deoxy-6-phosphogluconate (KDPG) and 2-keto-3-deoxygluconate (KDG) forming pyruvate and glyceraldehyde 3-phosphate or glyceraldehyde, respectively. It is also able to catalyze the reversible cleavage of 2-keto-3-deoxy-6-phosphogalactonate (KDPGal) and 2-keto-3-deoxygalactonate (KDGal).
